Organism: Homo sapiens
EC: 3.6.1.-, 3.6.5.-
Location: Cell membrane; Lipid-anchor; Cytoplasmic side (Potential)
General function: Involved in GTPase activity
Specific function: Binds GTP, GDP and GMP
Domains: GBP (PF02263), GBP_C (PF02841)

Associated metabolites
Guanosine triphosphate

Gene Ontology
Function: nucleotide binding; gtpase activity; gtp binding; guanyl ribonucleotide binding; guanyl nucleotide binding; nucleoside-triphosphatase activity; purine nucleotide binding; pyrophosphatase activity; hydrolase activity, acting on acid anhydrides, in phosphorus-containing anhydrides; hydrolase activity, acting on acid anhydrides; hydrolase activity; catalytic activity; binding

References
PMID 14702039, PMID 15489334, PMID 16710414, PMID 1715024, PMID 8830800, PMID 10676968

Protein: Interferon-induced guanylate-binding protein 1 (gene GBP1, UniProt P32455, HMDBP08414, locus 1p22.2); also called GBP-1, GTP-binding protein 1, Guanine nucleotide-binding protein 1, HuGBP-1